Organism: Vibrio salmonicida LFI1238
Source: RegPrecise 3
Regulator type: RNA regulatory element
Size: 4 genes in 1 operons
Method: comparative genomics reconstruction; positions are relative to the first gene's start codon

Regulated operons:
Operon moaA-moaC-moaD-moaE
  Element: GGTTGCCATAACTCC... at -134 (score 103.5)
  moaA (VSAL_I1877): Molybdenum cofactor biosynthesis protein MoaA
  moaC (VSAL_I1878): Molybdenum cofactor biosynthesis protein MoaC
  moaD (VSAL_I1879): Molybdenum cofactor biosynthesis protein MoaD
  moaE (VSAL_I1880): Molybdenum cofactor biosynthesis protein MoaE

Regulon: MOCO_RNA_motif regulon
Biological process: Molybdopterin biosynthesis; Molybdenum homeostasis
Effector: Molybdenum
Regulator family: RF01055
Regulog: MOCO_RNA_motif - Vibrionales
